MNXR203121: reaction in the MetaNetX namespace

Reaction: 2,4,6-trinitrotoluene (MNXM1094296) + 2 H(+) (MNXM1) + 2 NADPH (MNXM738702) = 2-hydroxylamino-4,6-dinitrotoluene (MNXM2475) + 2 NADP(+) (MNXM5) + H2O (WATER)
Mass and charge balanced.
Compounds:
- 2,4,6-trinitrotoluene (MNXM1094296; chebi:46053), C7H5N3O6, charge 0, SMILES CC1=C([N+](=O)[O-])C=C([N+](=O)[O-])C=C1[N+](=O)[O-]
- H(+) (MNXM1; mnx:PROTON), H, charge 1, SMILES [H+]
- NADPH (MNXM738702; chebi:57783), C21H26N7O17P3, charge -4, SMILES NC(=O)C1=CN([C@@H]2O[C@H](COP(=O)([O-])OP(=O)([O-])OC[C@H]3O[C@@H](N4C=NC5=C4N=CN=C5N)[C@H](OP(=O)([O-])[O-])[C@@H]3O)[C@@H](O)[C@H]2O)C=CC1
- 2-hydroxylamino-4,6-dinitrotoluene (MNXM2475; chebi:19644), C7H7N3O5, charge 0, SMILES CC1=C([N+](=O)[O-])C=C([N+](=O)[O-])C=C1NO
- NADP(+) (MNXM5; chebi:58349), C21H25N7O17P3, charge -3, SMILES NC(=O)C1=CC=C[N+]([C@@H]2O[C@H](COP(=O)([O-])OP(=O)([O-])OC[C@H]3O[C@@H](N4C=NC5=C4N=CN=C5N)[C@H](OP(=O)([O-])[O-])[C@@H]3O)[C@@H](O)[C@H]2O)=C1
- H2O (WATER; mnx:WATER), H2O, charge 0, SMILES [H]O[H]

The same reaction in each source database:
- Rhea 80099: 2,4,6-trinitrotoluene + 2 NADPH + 2 H(+) = 2-hydroxylamino-4,6-dinitrotoluene + 2 NADP(+) + H2O
